subtilase-type proteinase RRT12
KEGG ortholog K14644
Symbol: OSW3, RRT12
EC: 3.4.21.-

Functional classification
KEGG Orthology (KO) > Brite Hierarchies > Protein families: metabolism > Peptidases and inhibitors
KEGG Orthology (KO) > Brite Hierarchies > Protein families: genetic information processing > Chaperones and folding catalysts
Peptidases and inhibitors > Serine peptidases > Family S8: subtilisin family
Chaperones and folding catalysts > Intramolecular chaperones > Subtilisin family

Genes in model organisms
Saccharomyces cerevisiae (budding yeast): RRT12

References
Suda Y et al. A screen for spore wall permeability mutants identifies a secreted protease required for proper spore wall assembly. PLoS One 4:e7184 (2009) doi:10.1371/journal.pone.0007184
